Pathway figure: Visfatin-Induced Inhibition of miR-1264 Facilitates PDGF-C Synthesis in Chondrosarcoma Cells and Enhances Endothelial Progenitor Cell Angiogenesis
Paper: Visfatin-Induced Inhibition of miR-1264 Facilitates PDGF-C Synthesis in Chondrosarcoma Cells and Enhances Endothelial Progenitor Cell Angiogenesis. Chang-Yu Song, et al. Cells. 2022 Nov;11(21):3470. PMC9656973, F7
Text mining of the figure suggests these Homo sapiens genes: MTOR, PDGFC, MIR1264

Caption: Schematic diagram of visfatin-induced increases in PDGF-C expression and EPC angiogenesis in chondrosarcoma cells. Visfatin downregulated miR-1264 via a PI3K/Akt/mTOR-dependent pathway to promote the production of PDGF-C and subsequently induce EPC angiogenesis.
